# MAFG (MAF bZIP transcription factor G)

Organism: Homo sapiens
Source: HTRIdb
Content: experimentally verified transcription factor binding to human genes, grouped by technique and paper

Electrophoretic Mobility Shift Assay, PMID 11013233 (1):
NQO1
